Organism: Homo sapiens
Category: Metabolite Pathway / Drug Action

Description
Rupatadine is a selective histamine H1 receptor antagonist and platelet activating factor (PAF) antagonist used to treat allergic rhinitis. H1-antihistamines interfere with the agonist action of histamine at the H1 receptor and are administered to attenuate inflammatory process in order to treat conditions such as allergic rhinitis, allergic conjunctivitis, and urticaria. H1-antihistamines act on H1 receptors in T-cells to inhibit the immune response, in blood vessels to constrict dilated blood vessels, and in smooth muscles of lungs and intestines to relax those muscles. H1-antihistamines interfere with the agonist action of histamine at the H1 receptor and are administered to attenuate inflammatory process in order to treat conditions such as allergic rhinitis, allergic conjunctivitis, and urticaria. Reducing the activity of the NF-κB immune response transcription factor through the phospholipase C and the phosphatidylinositol (PIP2) signalling pathways also decreases antigen presentation and the expression of pro-inflammatory cytokines, cell adhesion molecules, and chemotactic factors. Furthermore, lowering calcium ion concentration leads to increased mast cell stability which reduces further histamine release. First-generation antihistamines readily cross the blood-brain barrier and cause sedation and other adverse central nervous system (CNS) effects (e.g. nervousness and insomnia). Second-generation antihistamines are more selective for H1-receptors of the peripheral nervous system (PNS) and do not cross the blood-brain barrier. Consequently, these newer drugs elicit fewer adverse drug reactions.

Proteins
Nuclear factor NF-kappa-B p105 subunit (NFKB1, P19838); Inositol 1,4,5-trisphosphate receptor type 1 (ITPR1, Q14643); Protein kinase C alpha type (PRKCA, P17252); Voltage-dependent P/Q-type calcium channel subunit alpha-1A (CACNA1A, O00555); Voltage-dependent L-type calcium channel subunit beta-1 (CACNB1, Q02641); Voltage-dependent calcium channel subunit alpha-2/delta-2 (CACNA2D2, Q9NY47); Histamine H1 receptor (HRH1, P35367); Phospholipase

Genes in the diagram
PRKCB, GNAQ, PLCB1

Compounds and other labels in the diagram
Antigen; Calcium; diacylglycerol; Histamine; Inhibition; Inositol 1,4,5-trisphosphate; Phosphatidylinositol 4,5-bisphosphate; Protein; Rupatadine

References
PMID 22035879, PMID 7913608, PMID 2174351, PMID 29126136, PMID 11118617, PMID 10760467, PMID 9628581, PMID 7945203, PMID 7852357, PMID 7500840, PMID 11176968, PMID 10049321, PMID 8898206, PMID 1385409, PMID 1309651, PMID 7916667, PMID 9880589, PMID 10766861

Pathway: Rupatadine H1-Antihistamine Immune Response Action Pathway (SMP0175117, PW176804)